Regulon: HmgQ regulon
Organism: Shewanella woodyi ATCC 51908
Source: RegPrecise 3
Regulator type: Transcription factor
Regulation mode: activator (repressor)
Size: 2 genes in 2 operons
Method: comparative genomics reconstruction; positions are relative to the first gene's start codon
Biological process: Tyrosine degradation
Effector: 4-hydroxyphenylpyruvate
Regulator family: LysR
Regulator locus tag: Swoo_1933
Regulog: HmgQ - Shewanellaceae

Regulated operons:
Operon hpd
  Site: ATCTAATATTTTGTT at -265 (score 5)
  hpd (Swoo_1932): 4-hydroxyphenylpyruvate dioxygenase (EC 1.13.11.27)
Operon hmgQ
  Site: AACAAAATATTAGAT at -47 (score 5)
  hmgQ (Swoo_1933): Tyrosine degradation transcriptional regulator, LysR family
